Reaction: H2O + Cefotiam <-> Substituted beta-amino acid (SABIO-RK)
MetaNetX Reaction: MNXR134132

Serratia fonticola: beta-lactamase (EC 3.5.2.6), P80545. Source: Characterization and amino acid sequence analysis of a new oxyimino cephalosporin-hydrolyzing class A beta-lactamase from Serratia fonticola CUV (PMID 9300809).
  - H2O + Cefotiam => Substituted beta-amino acid; rate law Michaelis-Menten; recombinant; pH 7, 37 °C; kcat/Km(Cefotiam) 1.72e+07 M^-1 s^-1, Km(Cefotiam) 5.5e-05 M, kcat 945 s^-1